MNXR193027: reaction in the MetaNetX namespace

Reaction: a DNA-3'-deoxyribose-5-phosphate (MNXM1134908) + H2O (WATER) = H(+) (MNXM1) + a [DNA]-3'-hydroxyl (MNXM728568) + 2-deoxy-D-ribose 5-phosphate (MNXM732594)
Mass and charge balanced.
Compounds:
- a DNA-3'-deoxyribose-5-phosphate (MNXM1134908; metacycM:a-DNA-3-deoxyribose-5-phosphate), C10H16O12P2*2, charge -2, SMILES [*]OP(=O)([O-])OC[C@H]1O[C@@H]([*])C[C@@H]1OP(=O)([O-])OC[C@H]1OC(O)C[C@@H]1O
- H2O (WATER; mnx:WATER), H2O, charge 0, SMILES [H]O[H]
- H(+) (MNXM1; mnx:PROTON), H, charge 1, SMILES [H+]
- a [DNA]-3'-hydroxyl (MNXM728568; metacycM:3-Hydroxy-Terminated-DNAs), C5H8O6P*2, charge -1, SMILES [*]OP(=O)([O-])OC[C@H]1O[C@@H]([*])C[C@@H]1O
- 2-deoxy-D-ribose 5-phosphate (MNXM732594; chebi:62877), C5H9O7P, charge -2, SMILES O=P([O-])([O-])OC[C@H]1OC(O)C[C@@H]1O
EC numbers: 3.1.4

The same reaction in each source database:
- MetaCyc RXN-21305: a DNA-3'-deoxyribose-5-phosphate + H2O => a [DNA]-3'-hydroxyl + 2-deoxy-D-ribose 5-phosphate + H+
